Kinetic measurements of one enzymatic reaction
Bos taurus: palmitoyl[protein] hydrolase (EC 3.1.2.22), PPT1 (P45478). Source: Molecular cloning and expression of palmitoyl-protein thioesterase (PMID 7916016).
  forward direction; tissue brain; recombinant; pH 7.6, 37 °C; Km(Stearoyl-CoA) 2.3e-06 M, concentration(unknown compound) 0.0016 to 0.0044 mg/ml, Vmax 3e-08 mol s^-1 g^-1
Homo sapiens: palmitoyl-CoA hydrolase (EC 3.1.2.2), ACOT2 (P49753). Source: Analysis of the mouse and human acyl-CoA thioesterase (ACOT) gene clusters shows that convergent, functional evolution results in a reduced number of human peroxisomal ACOTs (PMID 16940157).
  forward direction; tissue liver; recombinant; pH 7.4; Vmax 8.133e-06 ± 2.033e-06 mol s^-1 g^-1, Km(Stearoyl-CoA) 2.8e-06 ± 1.6e-06 M
Homo sapiens: palmitoyl-CoA hydrolase (EC 3.1.2.2), ACOT1 (Q86TX2). Source: Analysis of the mouse and human acyl-CoA thioesterase (ACOT) gene clusters shows that convergent, functional evolution results in a reduced number of human peroxisomal ACOTs (PMID 16940157).
  forward direction; tissue liver; recombinant; pH 7.4; Vmax 9.95e-06 ± 2.417e-06 mol s^-1 g^-1, Km(Stearoyl-CoA) 2.4e-06 ± 6e-07 M
Homo sapiens: palmitoyl-CoA hydrolase (EC 3.1.2.2), THEM5 (Q8N1Q8). Source: Acyl coenzyme A thioesterase Them5/Acot15 is involved in cardiolipin remodeling and fatty liver development (PMID 22586271).
  forward direction; tissue liver; rate law Michaelis-Menten; recombinant; pH 7.5, 37 °C; Km(Stearoyl-CoA) 4.2e-06 M, concentration(Stearoyl-CoA) 1e-06 to 0.0002 M, kcat/Km(Stearoyl-CoA) 2.9e+05 M^-1 s^-1, kcat 1.2 s^-1
Homo sapiens: acyl-CoA hydrolase (EC 3.1.2.20), ACOT13 (Q9NPJ3). Source: The mechanisms of human hotdog-fold thioesterase 2 (hTHEM2) substrate recognition and catalysis illuminated by a structure and function based analysis (PMID 19170545).
  forward direction; rate law Michaelis-Menten; recombinant; pH 7.5, 25 °C; kcat/Km(Stearoyl-CoA) 550 M^-1 s^-1, Km(Stearoyl-CoA) 2e-05 ± 4e-06 M, kcat 0.011 ± 0.001 s^-1
Mus musculus: palmitoyl-CoA hydrolase (EC 3.1.2.2), Acot1 (O55137). Source: The peroxisome proliferator-induced cytosolic type I acyl-CoA thioesterase (CTE-I) is a serine-histidine-aspartic acid alpha /beta hydrolase (PMID 11694534).
  forward direction; tissue liver; recombinant; Km(Stearoyl-CoA) 4.3e-06 M, Vmax 1.153e-05 mol s^-1 g^-1, concentration(Stearoyl-CoA) 0 to 1e-05 M
Mus musculus: palmitoyl-CoA hydrolase (EC 3.1.2.2), Acot5 (Q6Q2Z6). Source: Molecular cloning and characterization of two mouse peroxisome proliferator-activated receptor alpha (PPARalpha)-regulated peroxisomal acyl-CoA thioesterases (PMID 15007068).
  forward direction; tissue liver; recombinant; pH 7.4; concentration(Stearoyl-CoA) 0 to 2.5e-05 M, Km(Stearoyl-CoA) 3.48e-05 M, Vmax 6.333e-06 mol s^-1 g^-1
Mus musculus: palmitoyl-CoA hydrolase (EC 3.1.2.2), Acot3 (Q9QYR7). Source: Molecular cloning and characterization of two mouse peroxisome proliferator-activated receptor alpha (PPARalpha)-regulated peroxisomal acyl-CoA thioesterases (PMID 15007068).
  forward direction; tissue liver; recombinant; pH 7.4; concentration(Stearoyl-CoA) 0 to 2.5e-05 M, Km(Stearoyl-CoA) 4.2e-06 M, Vmax 2.383e-05 mol s^-1 g^-1
Rhodotorula aurantiaca: palmitoyl-CoA hydrolase (EC 3.1.2.2). Source: Influence of moderate temperatures on myristoyl-CoA metabolism and acyl-CoA thioesterase activity in the psychrophilic antarctic yeast Rhodotorula aurantiaca (PMID 11279019).
  forward direction; rate law Michaelis-Menten; pH 7.2, 25 °C; kcat/Km(Stearoyl-CoA) 5e+06 M^-1 s^-1, concentration(Stearoyl-CoA) 1e-05 to 0.00015 M, Km(Stearoyl-CoA) 2.4e-05 ± 4e-06 M, kcat 121 ± 14 s^-1

Reaction: H2O + Stearoyl-CoA <-> Coenzyme A + Stearate (SABIO-RK)
Pathways: Biosynthesis of unsaturated fatty acids; Fatty acid metabolism
KEGG Reaction: R08174
MetaNetX Reaction: MNXR99133
Rhea Reaction: 30140
MetaCyc Reaction: RXN-9624